CSTF2: pathway-derived functional interactions
Reactome functional interaction network. Organism: Homo sapiens.

CSTF2 acts on [activation, same complex, shared input] CPSF1, CPSF3, CPSF4, PAPOLA.
CSTF2 is acted on by [catalysis, same complex, shared input] CLP1, CPSF6, CPSF7, NUDT21, PCF11.
CSTF2 is functionally linked, without direction, to [same complex, shared input] ALYREF, CHTOP, CPSF2, DDX39A, DDX39B, FIP1L1, NCBP1, NCBP2, PABPN1, POLDIP3, SARNP, SYMPK, THOC1, THOC2, THOC3, THOC5, THOC6, THOC7, WDR33, ZC3H11A.
CSTF2 is functionally linked, without direction, to [same complex] AQR, BCAS2, BUD31, CASC3, CCAR1, CD2BP2, CDC40, CDC5L, CHERP, CRNKL1, CSTF1, CSTF3, CTNNBL1, CWC15, CWC22, CWC25, CWC27, DDX23, DDX42, DDX46, DDX5, DHX15, DHX16, DHX38, DHX9, DNAJC8, EFTUD2, EIF4A3, ELAVL1, ELAVL2, FUS, GPKOW, GTF2F1, GTF2F2, HNRNPA0, HNRNPA1, HNRNPA2B1, HNRNPA3, HNRNPC, HNRNPD, HNRNPF, HNRNPH1, HNRNPH2, HNRNPK, HNRNPL, HNRNPM, HNRNPR, HNRNPU, HNRNPUL1, HSPA8, ISY1, MAGOH, MAGOHB, PCBP1, PCBP2, PHF5A, PLRG1, POLR2A, POLR2B, POLR2C, POLR2D, POLR2E, POLR2F, POLR2G, POLR2H, POLR2I, POLR2J, POLR2K, POLR2L, PPIE, PPIL1, PQBP1, PRCC, PRPF19, PRPF6, PRPF8, PTBP1, PUF60, RBM17, RBM22, RBM5, RBM8A, RBMX, RNPS1, SF3A1, SF3A2, SF3A3, SF3B1, SF3B2, SF3B3, SF3B4, SF3B5, SF3B6, SLU7, SMNDC1, SNRNP200, SNRNP40, SNRPA1, SNRPB, SNRPB2, SNRPD1, SNRPD2, SNRPD3, SNRPE, SNRPF, SNRPG, SNRPN, SNW1, SRRM1, SRRM2, SRRT, SRSF1, SRSF11, SRSF2, SRSF3, SRSF4, SRSF5, SRSF6, SRSF7, SRSF9, SUGP1, TSEN15, TSEN2, TSEN34, TSEN54, TXNL4A, U2AF1, U2AF1L4, U2AF2, U2SURP, UPF3B, WBP11, XAB2, YBX1.